adenosine 5'-phosphoramidate biosynthesis

Organism: Arabidopsis thaliana
Source: AraCyc PMN 17

Identifier: PWY-6794
Pathway class: Purine Nucleotide Biosynthesis
References: PMID 7306093, 6274307, 21403921

Summary:
Adenosine 5'-phosphoramidate is a natural but uncommon nucleotide that was discovered in Chlorella pyrenoidosa cells [PMID 7306093]. The biochemistry of this compound is poorly understood. A study that looked for the compound in cell extracts found it in a range of organisms including Chlorella pyrenoidosa, Euglena gracilis, Spinacia oleracea, Hordeum vulgare, Dictyostelium discoideum and Escherichia coli [PMID 6274307]. An enzyme that catalyzes the formation of adenosine 5'-phosphoramidate from adenosine 5'-phosphosulfate and ammonia was purified and characterized from chlorella cells [PMID 6274307]. The degradation of adenosine 5'-phosphoramidate has been studied in yellow Lupin (Lupinus luteus) by using the nucleotide analog adenosine 5'-phosphorothioate. The study showed that the lupin adenosine 5'-phosphoramidase splits the P-S bond in adenosine 5'-phosphorothioate, similarly to the action of AT4G16566.1 proteins in Arabidopsis [PMID 21403921].

Reaction steps:
1. adenosine 5'-phosphosulfate + ammonium => adenosine 5'-phosphoramidate + sulfate + H+ (EC 2.7.7.51; 2.7.7.51-RXN)
   enzyme: adenylylsulfate sulfohydrolase, encoded by AT5G58240; evidence: PMID 18694747. Note: This enzyme has adenylylsulfohydrolase and adenosine 5'-monophosphoramidase activity in vitro [PMID 18694747].

Genes (1): FHIT
